A1443 compound
Ctenocephalides felis, Comparative Toxicogenomics Database, MeSH C000591860

A1443 compound results in decreased activity of protein:
- RDL (PMID 24365472)

A1443 compound results in decreased activity of protein alternative form:
- RDL (PMID 24365472)
